Ethylene (cpd03956) in ModelSEED biochemistry

formula C2H4, charge 0, mass 28.0; SMILES C=C; InChIKey VGGSQFUCUMXWEO-UHFFFAOYSA-N

Synonyms: Aethen; Aethylen; CH2=CH2; H2C=CH2; R-1150; elayl; ethene; olefiant gas

KEGG C06547; MetaCyc ETHYLENE-CMPD; ChEBI 18153

Formed in:
- O2 + L-Ascorbate + H+ + 1-Aminocyclopropane-1-carboxylate => 2 H2O + CO2 + HCN + Dehydroascorbate + Ethylene (rxn04992, EC 1.14.17.4)
- H2O + ATP + H+ + Ethyne + Reducedferredoxin <=> ADP + Phosphate + Ethylene + Oxidizedferredoxin (rxn06926, EC 1.18.6.1)
- O2 + 2-Oxoglutarate + 2 H+ => H2O + 3 CO2 + Ethylene (rxn16626, EC 1.13.12.19)
- 3 O2 + 3 2-Oxoglutarate + L-Arginine + 3 H+ => 3 H2O + 7 CO2 + Succinate + 1-Pyrroline-5-carboxylate + 2 Ethylene + Guanidine (rxn22979)
- 4-methylthio 2-oxobutyrate + Hydrogen oxide => 2 CO2 + MTTL + Ethylene (rxn22982)
- Chloroethylene + Donor-H2 <=> H+ + Cl- + Ethylene + Acceptor (rxn27439, EC 1.21.99.M2, 1.97.1.-)
- O2 + L-Ascorbate + 1-Aminocyclopropane-1-carboxylate <=> CO2 + HCN + Dehydroascorbate + Ethylene (rxn30664)
- O2 + L-Ascorbate + H+ + 1-Aminocyclopropane-1-carboxylate => 2 H2O + CO2 + HCN + Ethylene + L-dehydroascorbate (rxn49558)
- H+ + Chloroethylene + Donor-H2 <=> Cl- + Ethylene + Sulfur-Acceptors (rxn56442)
- 8 H2O + 8 ATP + Ethyne + 2 Reduced-flavodoxins <=> 8 ADP + 8 Phosphate + 4 H+ + Ethylene + H2 + 2 Oxidized-flavodoxins (rxn57495)
- 8 H2O + 8 ATP + Ethyne + 4 Reduced-ferredoxins <=> 8 ADP + 8 Phosphate + 4 H+ + Ethylene + H2 + 4 Oxidized-ferredoxins (rxn57774)
- 2 H+ + 2-methylmercaptoethanol + 2 Reduced-ferredoxins <=> H2O + MTTL + Ethylene + 2 Oxidized-ferredoxins (rxn58632)
Consumed in:
- NADH + O2 + H+ + Ethylene => H2O + NAD + Ethylene oxide (rxn03744, EC 1.14.13.69)
- Cl- + Ethylene => H+ + Chloroethylene (rxn03789, EC 1.97.1.-)
- Ethylene + Mirtillin => Enin (rxn04405)
- 2 H2O + CO2 + HCN + Ethylene => O2 + L-Ascorbate + H+ + 1-Aminocyclopropane-1-carboxylate (rxn47518, EC 1.14.17.4)